MNXR131257: beta-glucosidase

Reaction: luteolin + beta-D-glucose = luteolin 7-O-beta-D-glucoside + H2O
Mass and charge balanced.
Compounds:
- luteolin (MNXM1086; chebi:57545), C15H9O6, charge -1, SMILES O=C1C=C(C2=CC(O)=C(O)C=C2)OC2=CC([O-])=CC(O)=C12
- beta-D-glucose (MNXM1364060; chebi:15903), C6H12O6, charge 0, SMILES OC[C@H]1O[C@@H](O)[C@H](O)[C@@H](O)[C@@H]1O
- luteolin 7-O-beta-D-glucoside (MNXM733766; chebi:77791), C21H19O11, charge -1, SMILES O=C1C=C(C2=CC(O)=C(O)C=C2)OC2=CC(O[C@@H]3O[C@H](CO)[C@@H](O)[C@H](O)[C@H]3O)=CC([O-])=C12
- H2O (WATER; mnx:WATER), H2O, charge 0, SMILES [H]O[H]
EC numbers: 3.2.1.21 (beta-glucosidase)

The same reaction in each source database:
- Rhea 69663: luteolin 7-O-beta-D-glucoside + H2O = luteolin + beta-D-glucose
- SABIO-RK 12356: H2O + Luteolin 7-O-beta-D-glucoside = beta-D-Glucose + Luteolin
